Organism: Aliivibrio fischeri (strain ATCC 700601 / ES114) (Vibrio fischeri)

Sub-pathway: GMP from XMP (L-Gln route)
Step 1 of 1: GMP synthase [glutamine-hydrolyzing], gene guaA (VF_0638), UniProt Q5E763, EC 6.3.5.2
  XMP + L-glutamine + ATP + H2O = GMP + L-glutamate + AMP + diphosphate + 2 H(+) [RHEA:11680]
  Evidence for the pathway: by sequence model

Pathway: GMP biosynthesis (purine metabolism) in Aliivibrio fischeri (strain ATCC 700601 / ES114) (Vibrio fischeri).
